Biosynthetic pathway for toxoflavin in endophytic and phytopathogenic bacteria deduced based on the works by Philmus et al
Unlocking the potential of bacterial endophytes from medicinal plants for drug discovery. Sergey B. Zotchev, et al. Microb Biotechnol. 2024 Feb;17(2). PMC10884874, F2

Biosynthetic pathway for toxoflavin in endophytic and phytopathogenic bacteria deduced based on the works by Philmus et al. (2015), Fenwick et al. (2016) and Song et al. (2023)
